Relations of Homo sapiens MATK in PhosphoSitePlus, through Pathway Commons

MATK controls phosphorylation of LYN [PMID 9171348, 15592455, 15626731, 16464493, 16497976, 16946300 and 45 more]; SIRPA [PMID 10842184, 18180459, 18233962, 20007894, 20190765, 20736484 and 6 more].